Reaction: H2O + Aminoacyl-L-methionine <-> L-Methionine (SABIO-RK)
Pathways: Cysteine and methionine metabolism
KEGG Reaction: R00657